Organism: Mus musculus
Source: miRTarBase
Content: experimentally tested microRNA to target interactions; genes are those of the organism named

Weak evidence from HITS-CLIP聽, PMID 24038734 (3):
Wars1, Fam120c, Ptbp1

microRNA: hsa-miR-6747-3p
